EC 3.4.21.B7: mannan-binding lectin-associated serine protease 1 (BRENDA) (part 3 of 3)
Reaction: endopeptidase activity. It triggers the activation of complement cascade by activating the C4 and C2 components. It activates the C4 component by cleaving the alpha-chain of C4

pH optimum:
- 7.4 (assay at); Homo sapiens [Thiel 2012, Hess 2012]
- 8 (assay at); Homo sapiens [Megyeri 2014]

pH range:
- at physiological ionic strength, alternative pathway activity is observed, high ionic strength buffer suppresses the weaker alternative pathway activity of the Masp1 knockout mouse to background levels; Mus musculus [Degn 2014]

Temperature optimum:
- 37 °C (assay at); Homo sapiens [Thiel 2012, Megyeri 2014, Hess 2012]

pI:
- 4.8 (calculated from sequence); Oreochromis niloticus [Mu 2019]

Thermal stability:
- 37 °C (95% loss of C4-cleaving activity after 30 min in 130 mM NaCl, 2 mM CaCl2, 20 mM Tris, pH8); Mus musculus [Ogata 1995]
- 37 °C (mutant R504Q catalytic fragment, the mutant is resistant to autolysis and preserves its enzymatic activity during prolonged incubation, estimated half-life of several hours in plasma at 37°C); Homo sapiens [Hess 2012]

Stability:
- unstable in diluted solutions; Mus musculus [Ogata 1995]

Crystal structure:
- catalytic region of MASP-1, hanging-drop vapour-diffusion method, the best crystal diffract to 2.55 A resolution and belongs to space group P2(1)2(1)2(1), with unit-cell parameters a = 68.4, b = 70.4, c = 121.4 A; Homo sapiens [Dobo 2008]
- hanging drop vapor diffusion method, X-ray structure of the CUB1-EGF-CUB2 domain of human MASP-1/3, responsible for interaction of MASP-1 and -3 with their partner proteins mannan-binding lectin and ficolins, is solved to a resolution of 2.3 A; Homo sapiens [Teillet 2008]
- in complex with Schistocerca gregaria protease inhibitor-2 variant VCTKLWCN, to 1.28 A resolution. Structure reveals significant plasticity of the protease; Homo sapiens [Heja 2012]
- MASP-1 catalytic domain in complex with protease inhibitor SGPI-1, recombinant CCP1-CCP2-SP fragment of MASP-1 and SGMI-1 inhibitor are mixed in a 2:3 molar ratio and concentrated to 5 mg/ml, hanging drop vapor diffusion method, mixing of 0.001 ml of protein and 0.001 ml of reservoir solution comprising 0.1 M HEPES, pH 7.0, 25% PEG 1000, 0.3 M NaNO3, at 20°C, crystal structure determination and analysis at 3.2 A resolution, molecular replacement; Homo sapiens [Heja 2012]
- structures of Ca2+-bound MASP dimers. Solution structures of the CUB1-EGF-CUB2 dimer indicate that the two CUB2 domains are tilted by 90 degreees compared with the crystal structures. Solution structures of the full-length MASP dimers in their zymogen and activated forms reveal similar structures that are much more bent than anticipated. MASP-1 and its substrate MASP-2 are flexible at multiple sites and this flexibility may permit both intra- and inter-complex activation; Rattus norvegicus [Nan 2017]
- the collagen-like domain of mannan-binding lectin in complex with the binding domain of its associated protease MASP-1; Homo sapiens [Gingras 2011]

Cloning:
- catalytic region of MASP-1 and MASP-2, consisting of the two CCP modules and the SP domain (CCP1-CCP2-SP) is expressed in Escherichia coli BL-21; Homo sapiens [Ambrus 2003]
- expressed in CHO cells; Homo sapiens [Chen 2001]
- expressed in HEK293 cells; Homo sapiens [Moller-Kristensen 2007]
- expressed in insect or human kidney cells; Homo sapiens [Thielens 2001]
- expression in a baculovirus/insect cells system; Homo sapiens [Zundel 2004]
- expression in Escherichia coli; Homo sapiens [Parej 2014]
- expression in HEK-293F FreeStyle cells; Homo sapiens [Degn 2013a]
- expression in HUVEC cell; Homo sapiens [Jani 2016]
- expression of chitin-binding domain-tagged MAPS-1 CUB1-EGF-CUB2 construct in Escherichia coli strain BL21 (DE3) pLysS in inclusion bodies; Homo sapiens [Parej 2014]
- expression of wild-type and catalytically inactive mutant full-length recombinant human MASP-1 entirely in the zymogen form in Hep-G2 and Chang liver cells or HEK-293F cells. The active protease is produced through co-expression with the serine protease inhibitor C1 inhibitor avoiding the self-suppression of enzyme expression by its autocatalytic activity, the expressed protease is capable of binding MBL and autoactivating, and is catalytically active; Homo sapiens [Degn 2013b]
- expression oof MASP-1 catalytic fragments in Escherichia coli; Homo sapiens [Jani 2014]
- mature protein and truncated fragments; Homo sapiens [Rossi 2001]
- recombinant expression of the CCP1-CCP2-SP fragment of enzyme MASP-1 in Escherichia coli; Homo sapiens [Heja 2012]
- recombinant expression of wild-type and mutant MASP-1 catalytic fragments encoding the complement control protein domains 1 and 2, CCP1-CCP2-SP, region (rMASPcf) in Escherichia coli; Homo sapiens [Megyeri 2014]

Purification:
- by affinity chromatography; Rattus norvegicus, Homo sapiens [Chen 2004, Schwaeble 2004]
- mannan-agarose column chromatography; Homo sapiens [Gulla 2010]
- MBL-derivatized Sepharose column chromatography; Homo sapiens [Moller-Kristensen 2007]
- partial; Homo sapiens [Rossi 2001]
- recombinant wild-type and mutant MASP-1 catalytic fragments encoding the complement control protein domains 1 and 2, CCP1-CCP2-SP, region from Escherichia coli by repeated anion exchange chromatography and gel filtration; Homo sapiens [Megyeri 2014]
- refolded recombinant chitin-binding domain-tagged MAPS-1 CUB1-EGF-CUB2 by anion echange chromatography and gel filtration; Homo sapiens [Parej 2014]

Renaturation:
- solubilization of recombinant chitin-binding domain-tagged MAPS-1 CUB1-EGF-CUB2 from Escherichia coli strain BL21 (DE3) pLysS inclusion bodies by 7 M guanidinium hydrochloride in 50 mM Tris, 50 mM DTT, pH 8.0, followed by dilution to 5.5 mg/ml protein, and refolding by diluting 20 ml of the 5 mg/mL solution into 1 l of 0.75 M Arg, 200 mM CaCl2, 3 mM glutathione, 2 mM oxidized glutathione, pH 8.0, refolding buffer, at least one week at 4°C, followed by dialysis; Homo sapiens [Parej 2014]

Application:
- MASP-1 enhances complement activation triggered by mannose-binding protein-MASP-2 complexes, but cannot initiate activation itself; Rattus norvegicus [Chen 2004]
- native MBL-MASP complexes on average do not have fixed MBL-(MASP-1)-(MASP-2) stoichometry; Homo sapiens [Mayilyan 2006]
- medicine (proteases MASP-1 and MASP-2 levels are significantly higher in children and adults with type 1 diabetes mellitus than in their respective control groups, whereas proteases MASP-3 and MAp44 levels do not differ between patients and controls. MASP-1 and MASP-2 levels correlate with hemoglobin HbA1c, and MASP levels decrease when glycaemic control improves); Homo sapiens [Jenny 2015b]
- medicine (there is an association of higher MBL/MASP-1 complex activity with liver disease and an association with severity of fibrosis); Homo sapiens [Brown 2007]

Names used:
- mannan-binding lectin-associated serine protease; Homo sapiens [Gulla 2010]
- mannan-binding lectin-associated serine protease-1; Homo sapiens [Ambrus 2003]
- mannose-binding lectin-associated serine protease; Mus musculus [Takahashi 2008]
- MASP-1; Homo sapiens, Rattus norvegicus, Mus musculus, Xenopus laevis, Lethenteron camtschaticum, Halocynthia roretzi, Branchiostoma belcheri [Takada 1993, Matsushita 1995, Feinberg 2003, Matsushita 1998, Chen 2001, Rossi 2001, Matsushita 2000, Thielens 2001, Chen 2004, Sorensen 2005, Schwaeble 2004, Zundel 2004, Mayilyan 2006, Brown 2007, Dobo 2008, Takahashi 2008, Gal 2009, Gulla 2010, Kocsis 2010, Banda 2011, Dobo 2011, Gingras 2011, Sekine 2013, Thiel 2012, Heja 2012]
- MASP-1; further papers [La Bonte 2012, Degn 2014, Parej 2014, Megyeri 2014, Dobo 2014, Jenny 2015a, Hess 2012, Jani 2014, Degn 2013b, Jani 2016]
- MASP-1 (MASP-1 collaborates with MASP-2 in the generation of C3 convertase); Homo sapiens [Moller-Kristensen 2007]
- MASP1; Homo sapiens [Krarup 2008]
- MBL-associated serine protease; Mus musculus [Takahashi 2008, Sekine 2013]
- MBL-associated serine protease 1; Homo sapiens, Mus musculus [Brown 2007, Krarup 2008, Banda 2011, Parej 2014]
- MBL-associated serine protease-1; Homo sapiens, Mus musculus [Thiel 2012, Degn 2014]
- MBL-MASP; Homo sapiens [Gulla 2010]
- P100; Mus musculus, Homo sapiens [Takahashi 1993, Takada 1993, Matsushita 1998, Takayama 1994, Ogata 1995]
- Ra-reactive factor (complex of multiple polysaccaride-binding subunits associated with serine protease P100); Mus musculus [Ogata 1995]
- RaRF; Mus musculus [Ogata 1995]
- RaRF (complex of the enzyme with mannose-binding lectin); Homo sapiens [Matsushita 1998]
- S01.198 (Merops ID); Mus musculus [Takayama 1994]

References:
[Takahashi 1993] Takahashi, A.; Takayama, Y.; Hatsuse, H.; Kawakami, M. Presence of a serine protease in the complement-activating component of the complement-dependent bactericidal factor, RaRF, in mouse serum (1993), Biochem. Biophys. Res. Commun., 190, 681-687.
[Takada 1993] Takada, F.; Takayama, Y.; Hatsuse, H.; Kawakami, M. A new member of the C1s family of complement proteins found in a bactericidal factor, Ra-reactive factor, in human serum (1993), Biochem. Biophys. Res. Commun., 196, 1003-1009.
[Matsushita 1995] Matsushita, M.; Ezekowitz, R.A.; Fujita, T. The Gly-54--Asp allelic form of human mannose-binding protein (MBP) fails to bind MBP-associated serine protease (1995), Biochem. J., 311, 1021-1023.
[Feinberg 2003] Feinberg, H.; Uitdehaag, J.C.M.; Davies, J.M.; Wallis, R.; Drickamer, K.; Weis, W.I. Crystal structure of the CUB1-EGF-CUB2 region of mannose-binding protein associated serine protease-2 (2003), EMBO J., 22, 2348-2359.
[Matsushita 1998] Matsushita, M.; Endo, Y.; Fujita, T. MASP1 (MBL-associated serine protease 1) (1998), Immunobiology, 199, 340-347.
[Chen 2001] Chen, C.B.; Wallis, R. Stoichiometry of complexes between mannose-binding protein and its associated serine proteases. Defining functional units for complement activation (2001), J. Biol. Chem., 276, 25894-25902.
[Rossi 2001] Rossi, V.; Cseh, S.; Bally, I.; Thielens, N.M.; Jensenius, J.C.; Arlaud, G.J. Substrate specificities of recombinant mannan-binding lectin-associated serine proteases-1 and -2 (2001), J. Biol. Chem., 276, 40880-40887.
[Takayama 1994] Takayama, Y.; Takada, F.; Takahashi, A.; Kawakami, M. A 100-kDa protein in the C4-activating component of Ra-reactive factor is a new serine protease having module organization similar to C1r and C1s (1994), J. Immunol., 152, 2308-2316.
[Ogata 1995] Ogata, R.T.; Low, P.J.; Kawakami, M. Substrate specificities of the protease of mouse serum Ra-reactive factor (1995), J. Immunol., 154, 2351-2357.
[Matsushita 2000] Matsushita, M.; Thiel, S.; Jensenius, J.C.; Terai, I.; Fujita, T. Proteolytic activities of two types of mannose-binding lectin-associated serine protease (2000), J. Immunol., 165, 2637-2642.
[Thielens 2001] Thielens, N.M.; Cseh, S.; Thiel, S.; Vorup-Jensen, T.; Rossi, V.; Jensenius, J.C.; Arlaud, G.J. Interaction properties of human mannan-binding lectin (MBL)-associated serine proteases-1 and -2, MBL-associated protein 19, and MBL (2001), J. Immunol., 166, 5068-5077.
[Ambrus 2003] Ambrus, G.; Gal, P.; Kojima, M.; Szilagyi, K.; Balczer, J.; Antal, J.; Graf, L.; Laich, A.; Moffatt, B.E.; Schwaeble, W.; Sim, R.B.; Zavodszky, P. Natural substrates and inhibitors of mannan-binding lectin-associated serine protease-1 and -2: a study on recombinant catalytic fragments (2003), J. Immunol., 170, 1374-1382.
[Chen 2004] Chen, C.B.; Wallis, R. Two mechanisms for mannose-binding protein modulation of the activity of its associated serine proteases (2004), J. Biol. Chem., 279, 26058-26065.
[Sorensen 2005] Sorensen, R.; Thiel, S.; Jensenius, J.C. Mannan-binding-lectin-associated serine proteases, characteristics and disease associations (2005), Semin. Immunopathol., 27, 299-319.
[Schwaeble 2004] Schwaeble, W.J.; Stover, C.; Reid, K.B. Mannan-binding lectin-associated serine proteases (2004), Handbook of Proteolytic Enzymes(Barrett,A. J. ,Rawlings,N. D. ,Woessner,J. F. ,Eds. )Academic Press, 2, 1623-1627.
[Zundel 2004] Zundel, S.; Cseh, S.; Lacroix, M.; Dahl, M.R.; Matsushita, M.; Andrieu, J.P.; Schwaeble, W.J.; Jensenius, J.C.; Fujita, T.; Arlaud, G.J.; Thielens, N.M. Characterization of recombinant mannan-binding lectin-associated serine protease (MASP)-3 suggests an activation mechanism different from that of MASP-1 and MASP-2 (2004), J. Immunol., 172, 4342-4350.
[Mayilyan 2006] Mayilyan, K.R.; Presanis, J.S.; Arnold, J.N.; Hajela, K.; Sim, R.B. Heterogeneity of MBL-MASP complexes (2006), Mol. Immunol., 43, 1286-1292.
[Brown 2007] Brown, K.S.; Keogh, M.J.; Tagiuri, N.; Grainge, M.J.; Presanis, J.S.; Ryder, S.D.; Irving, W.L.; Ball, J.K.; Sim, R.B.; Hickling, T.P. Severe fibrosis in hepatitis C virus-infected patients is associated with increased activity of the mannan-binding lectin (MBL)/MBL-associated serine protease 1 (MASP-1) complex (2007), Clin. Exp. Immunol., 147, 90-98.
[Moller-Kristensen 2007] Moller-Kristensen, M.; Thiel, S.; Sjoeholm, A.; Matsushita, M.; Jensenius, J.C. Cooperation between MASP-1 and MASP-2 in the generation of C3 convertase through the MBL pathway (2007), Int. Immunol., 19, 141-149.
[Dobo 2008] Dobo, J.; Harmat, V.; Sebestyen, E.; Beinrohr, L.; Zavodszky, P.; Gal, P. Purification, crystallization and preliminary X-ray analysis of human mannose-binding lectin-associated serine protease-1 (MASP-1) catalytic region (2008), Acta Crystallogr. Sect. F, 64, 781-784.
[Krarup 2008] Krarup, A.; Gulla, K.C.; Gal, P.; Hajela, K.; Sim, R.B. The action of MBL-associated serine protease 1 (MASP1) on factor XIII and fibrinogen (2008), Biochim. Biophys. Acta, 1784, 1294-1300.
[Teillet 2008] Teillet, F.; Gaboriaud, C.; Lacroix, M.; Martin, L.; Arlaud, G.J.; Thielens, N.M. Crystal structure of the CUB1-EGF-CUB2 domain of human MASP-1/3 and identification of its interaction sites with mannan-binding lectin and ficolins (2008), J. Biol. Chem., 283, 25715-25724.
[Takahashi 2008] Takahashi, M.; Iwaki, D.; Kanno, K.; Ishida, Y.; Xiong, J.; Matsushita, M.; Endo, Y.; Miura, S.; Ishii, N.; Sugamura, K.; Fujita, T. Mannose-binding lectin (MBL)-associated serine protease (MASP)-1 contributes to activation of the lectin complement pathway (2008), J. Immunol., 180, 6132-6138.
[Gal 2009] Gal, P.; Dobo, J.; Zavodszky, P.; Sim, R.B. Early complement proteases: C1r, C1s and MASPs. A structural insight into activation and functions (2009), Mol. Immunol., 46, 2745-2752.
[Gulla 2010] Gulla, K.C.; Gupta, K.; Krarup, A.; Gal, P.; Schwaeble, W.J.; Sim, R.B.; OConnor, C.D.; Hajela, K. Activation of mannan-binding lectin-associated serine proteases leads to generation of a fibrin clot (2010), Immunology, 129, 482-495.
[Kocsis 2010] Kocsis, A.; Kekesi, K.A.; Szasz, R.; Vegh, B.M.; Balczer, J.; Dobo, J.; Zavodszky, P.; Gal, P.; Pal, G. Selective inhibition of the lectin pathway of complement with phage display selected peptides against mannose-binding lectin-associated serine protease (MASP)-1 and -2: significant contribution of MASP-1 to lectin pathway activation (2010), J. Immunol., 185, 4169-4178.
[Banda 2011] Banda, N.K.; Takahashi, M.; Takahashi, K.; Stahl, G.L.; Hyatt, S.; Glogowska, M.; Wiles, T.A.; Endo, Y.; Fujita, T.; Michael Holers, V.; Arend, W.P. Mechanisms of mannose-binding lectin-associated serine proteases-1/3 activation of the alternative pathway of complement (2011), Mol. Immunol., 49, 281-289.
[Dobo 2011] Dobo, J.; Major, B.; Kekesi, K.A.; Szabo, I.; Megyeri, M.; Hajela, K.; Juhasz, G.; Zavodszky, P.; Gal, P. Cleavage of kininogen and subsequent bradykinin release by the complement component: mannose-binding lectin-associated serine protease (MASP)-1 (2011), PLoS ONE, 6, e20036.
[Gingras 2011] Gingras, A.R.; Girija, U.V.; Keeble, A.H.; Panchal, R.; Mitchell, D.A.; Moody, P.C.; Wallis, R. Structural basis of mannan-binding lectin recognition by its associated serine protease MASP-1: implications for complement activation (2011), Structure, 19, 1635-1643.
[Sekine 2013] Sekine, H.; Takahashi, M.; Iwaki, D.; Fujita, T. The role of MASP-1/3 in complement activation (2013), Adv. Exp. Med. Biol., 735, 41-53.
[Thiel 2012] Thiel, S.; Jensen, L.; Degn, S.E.; Nielsen, H.J.; Gal, P.; Dobo, J.; Jensenius, J.C. Mannan-binding lectin (MBL)-associated serine protease-1 (MASP-1), a serine protease associated with humoral pattern-recognition molecules: normal and acute-phase levels in serum and stoichiometry of lectin pathway components (2012), Clin. Exp. Immunol., 169, 38-48.
[Heja 2012] Heja, D.; Harmat, V.; Fodor, K.; Wilmanns, M.; Dobo, J.; Kekesi, K.A.; Zavodszky, P.; Gal, P.; Pal, G. Monospecific inhibitors show that both mannan-binding lectin-associated serine protease-1 (MASP-1) and -2 are essential for lectin pathway activation and reveal structural plasticity of MASP-2 (2012), J. Biol. Chem., 287, 20290-20300.
[La Bonte 2012] La Bonte, L.; Pavlov, V.; Tan, Y.; Takahashi, K.; Takahashi, M.; Banda, N.; Zou, C.; Fujita, T.; Stahl, G. Mannose-binding lectin-associated serine protease-1 is a significant contributor to coagulation in a murine model of occlusive thrombosis (2012), J. Immunol., 188, 885-891.
[Degn 2013a] Degn, S.E.; Jensen, L.; Olszowski, T.; Jensenius, J.C.; Thiel, S. Co-complexes of MASP-1 and MASP-2 associated with the soluble pattern-recognition molecules drive lectin pathway activation in a manner inhibitable by MAp44 (2013), J. Immunol., 191, 1334-1345.
[Degn 2014] Degn, S.; Jensenius, J.; Thiel, S. The pro-factor D cleaving activity of MASP-1/-3 is not required for alternative pathway function (2014), J. Immunol., 192, 5447-5448.
[Parej 2014] Parej, K.; Hermann, A.; Donath, N.; Zavodszky, P.; Gal, P.; Dobo, J. Dissociation and re-association studies on the interaction domains of mannan-binding lectin (MBL)-associated serine proteases, MASP-1 and MASP-2, provide evidence for heterodimer formation (2014), Mol. Immunol., 59, 1-9.
[Megyeri 2014] Megyeri, M.; Jani, P.K.; Kajdacsi, E.; Dobo, J.; Schwaner, E.; Major, B.; Rigo, J.; Zavodszky, P.; Thiel, S.; Cervenak, L.; Gal, P. Serum MASP-1 in complex with MBL activates endothelial cells (2014), Mol. Immunol., 59, 39-45.
[Dobo 2014] Dobo, J.; Schroeder, V.; Jenny, L.; Cervenak, L.; Zavodszky, P.; Gal, P. Multiple roles of complement MASP-1 at the interface of innate immune response and coagulation (2014), Mol. Immunol., 61, 69-78.
[Jenny 2015a] Jenny, L.; Dobo, J.; Gal, P.; Schroeder, V. MASP-1 of the complement system promotes clotting via prothrombin activation (2015), Mol. Immunol., 65, 398-405.
[Hess 2012] Hess, K.; Ajjan, R.; Phoenix, F.; Dobo, J.; Gal, P.; Schroeder, V. Effects of MASP-1 of the complement system on activation of coagulation factors and plasma clot formation (2012), PLoS ONE, 7, e35690.
[Jani 2014] Jani, P.K.; Kajdacsi, E.; Megyeri, M.; Dobo, J.; Doleschall, Z.; Futosi, K.; Timar, C.I.; Mocsai, A.; Mako, V.; Gal, P.; Cervenak, L. MASP-1 induces a unique cytokine pattern in endothelial cells: a novel link between complement system and neutrophil granulocytes (2014), PLoS ONE, 9, e87104.
[Degn 2013b] Degn, S.E.; Thiel, S.; Jensenius, J.C. Recombinant expression of the autocatalytic complement protease MASP-1 is crucially dependent on co-expression with its inhibitor, C1 inhibitor (2013), Protein Expr. Purif., 88, 173-182.
[Jenny 2015b] Jenny, L.; Ajjan, R.; King, R.; Thiel, S.; Schroeder, V. Plasma levels of mannan-binding lectin-associated serine proteases MASP-1 and MASP-2 are elevated in type 1 diabetes and correlate with glycaemic control (2015), Clin. Exp. Immunol., 180, 227-232 .
[Mu 2019] Mu, L.; Yin, X.; Wu, H.; Han, K.; Wu, L.; Ding, M.; Bian, X.; Li, B.; Fu, S.; Liang, F.; Guo, Z.; Ye, J. Expression and functional characterization of a mannose-binding lectin-associated serine protease-1 (MASP-1) from Nile tilapia (Oreochromis niloticus) in host defense against bacterial infection (2019), Fish Shellfish Immunol., 91, 68-77 .
[Jani 2016] Jani, P.K.; Schwaner, E.; Kajdacsi, E.; Debreczeni, M.L.; Ungai-Salanki, R.; Dobo, J.; Doleschall, Z.; Rigo, J.; Geiszt, M.; Szabo, B.; Gal, P.; Cervenak, L. Complement MASP-1 enhances adhesion between endothelial cells and neutrophils by up-regulating E-selectin expression (2016), Mol. Immunol., 75, 38-47 .
[Nan 2017] Nan, R.; Furze, C.M.; Wright, D.W.; Gor, J.; Wallis, R.; Perkins, S.J. Flexibility in mannan-binding lectin-associated serine proteases-1 and -2 provides insight on lectin pathway activation (2017), Structure, 25, 364-375 .